A drug

Properties:
Formula: C10H12O5
Exact mass: 212.0685
Mol weight: 212.20

Efficacy:
Pharmaceutic aid (antioxidant)

This drug is Propyl gallate (NF).
KEGG drug D02382

Comment:
Same as: C11155

Cross-references:
CAS: 121-79-9
PubChem: 7849441
ChEBI: 10607
LigandBox: D02382
NIKKAJI: J2.925D
